Organism: Chlamydia trachomatis serovar A (strain ATCC VR-571B / DSM 19440 / HAR-13)

Member: Lipid-A-disaccharide synthase, gene lpxB (CTA_0446), UniProt Q3KLU2, EC 2.4.1.182
  a lipid X + a UDP-2-N,3-O-bis[(3R)-3-hydroxyacyl]-alpha-D-glucosamine = a lipid A disaccharide + UDP + H(+) [RHEA:67828]
  Function: Condensation of UDP-2,3-diacylglucosamine and 2,3-diacylglucosamine-1-phosphate to form lipid A disaccharide, a precursor of lipid A, a phosphorylated glycolipid that anchors the lipopolysaccharide to the outer membrane of the cell.
Member: UDP-3-O-acylglucosamine N-acyltransferase, gene lpxD (CTA_0265), UniProt Q3KMB9, EC 2.3.1.191
  a UDP-3-O-[(3R)-3-hydroxyacyl]-alpha-D-glucosamine + a (3R)-hydroxyacyl-[ACP] = a UDP-2-N,3-O-bis[(3R)-3-hydroxyacyl]-alpha-D-glucosamine + holo-[ACP] + H(+) [RHEA:53836]
  Evidence for the pathway: by sequence model

Pathway: LPS lipid A biosynthesis (bacterial outer membrane biogenesis) in Chlamydia trachomatis serovar A (strain ATCC VR-571B / DSM 19440 / HAR-13).
